# ILK (integrin linked kinase)

Organism: Homo sapiens
Source: Phospho.ELM

Substrates and sites (6):
- AKT1 (AKT serine/threonine kinase 1): S473 SERRPHFPQFSYSASGTA; PMID 11313365
- ILK (integrin linked kinase): S343 ARISMADVKFSFQCPGRMYAP; PMID 11313365
- NACA (nascent polypeptide associated complex subunit alpha): S43 ESVPELEEQDSTQATTQQAQL; PMID 15299025
- PPP1R14A (protein phosphatase 1 regulatory inhibitor subunit 14A): T38 GGLQKRHARVTVKYDRRELQR; PMID 12030846
- PPP1R14B (protein phosphatase 1 regulatory inhibitor subunit 14B): T57 EGPVRRQGKVTVKYDRKELRK; PMID 12030846
- PPP1R14C (protein phosphatase 1 regulatory inhibitor subunit 14C): T73 QQRRHQQGKVTVKYDRKELRK; PMID 12804574
